GNB1-GNG2-FNDC1-KDR complex
Organism: Mammalia
Source: CORUM 5.0

Subunits:
1. FNDC1
2. GNB1
3. GNG2
4. KDR